Pathway figure: Antitumor mechanism of PtIrFeMoZn HEA nanozymes
Paper: Alternating current pre-treatment enhances multi-enzymatic activity of high-entropy alloy nanozymes that regulate metabolism for effective tumor immunotherapy. Danyang Li, et al. Nat Commun. 2025;16(NA). PMC12749905, F1
Automatic matches of the figure's words to Homo sapiens gene names (unchecked): MPO, CGAS, CD4, HMGB1
Automatic matches of the figure's words to Mus musculus gene names (unchecked): Gpx4, oh, Mpo, Cgas, Cd4, Hmgb1

Caption: PtlrFeMoZn HEA nanozymes were synthesized via a one-step hydrothermal method, and the AC-HEA nanozymes were prepared under AC stimulation pre-treatment. AC-HEA nanozymes can generate ROS in tumor cells through the multi-enzymatic reaction (POD, NOX, MPO and GPx), and induce GPX4 protein downregulation and interfere with the glycolytic pathway, which promote apoptosis and ferroptosis. Additionally, two immune pathways (lCD and the cGAS-STING) are activated simultaneously to hinder distant tumor metastasis
